Biosynthesis of oxetanocin A in Bacillus megaterium

Organism: Bacillus megaterium (NCBI taxon 1404)
Biosynthetic class: other
Locus: AB005787.1
Annotation: completeness unknown, quality questionable.

Compounds
oxetanocin A: C10H13N5O3, 251.1018 Da; SMILES C1=NC2=C(C(=N1)N)N=CN2[C@H]3[C@@H]([C@H](O3)CO)CO; bioactivity: cytotoxic, antibacterial at 0.1 µg/mL, antiviral

Genes, in cluster order
oxsA (BAA21630.1; 194 aa, + strand)
oxsB (BAA21631.1; 744 aa, + strand). predicted role: other
oxrB (BAA21632.1; 325 aa, - strand)
oxrA (BAA21633.1; 185 aa, - strand)

References: PMID 28346939, doi:10.7164/antibiotics.39.1623